Reaction: reduced [NADPH--hemoprotein reductase] + (22S)-22-hydroxycampesterol + O2 = oxidized [NADPH--hemoprotein reductase] + (22S)-22-hydroxycampest-4-en-3-one + 2 H2O
Not balanced or not checked.
Compounds:
- reduced [NADPH--hemoprotein reductase] (MNXM1090405; rheaG:11964)
- (22S)-22-hydroxycampesterol (MNXM1371627; chebi:72331), C28H48O2, charge 0, SMILES CC(C)[C@H](C)C[C@H](O)[C@@H](C)[C@H]1CC[C@H]2[C@@H]3CC=C4C[C@@H](O)CC[C@]4(C)[C@H]3CC[C@]12C
- O2 (MNXM735438; chebi:15379), O2, charge 0, SMILES O=O
- oxidized [NADPH--hemoprotein reductase] (MNXM1090406; rheaG:11965)
- (22S)-22-hydroxycampest-4-en-3-one (MNXM1371528; chebi:72330), C28H46O2, charge 0, SMILES CC(C)[C@H](C)C[C@H](O)[C@@H](C)[C@H]1CC[C@H]2[C@@H]3CCC4=CC(=O)CC[C@]4(C)[C@H]3CC[C@]12C
- H2O (WATER; mnx:WATER), H2O, charge 0, SMILES [H]O[H]

The same reaction in each source database:
- Rhea: (22S)-22-hydroxycampesterol + reduced [NADPH--hemoprotein reductase] + O2 = (22S)-22-hydroxycampest-4-en-3-one + oxidized [NADPH--hemoprotein reductase] + 2 H2O + H(+)

Names: 3beta,22alpha-dihydroxysteroid 3-dehydrogenase
EC numbers: 1.14.19.79 (3beta,22alpha-dihydroxysteroid 3-dehydrogenase)
Source identifiers: Rhea 69971
MetaNetX MNXR201359
